AREG (amphiregulin)
Signalling relations curated in SPIKE. Organism: Homo sapiens.

Interacts with: MMP9 (IP) [PMID 16713569]; EGFR (IP) [PMID 16713569]; CCND3 (IP) [PMID 16713569]; UBQLN4 (IP) [PMID 16713569]; S100A5 [PMID 19740107]; S100A2 [PMID 19740107]; S100A4 [PMID 19740107]